MAE 87
Sus scrofa, Comparative Toxicogenomics Database, MeSH C488510

Interactions in context:
- MAE 87 inhibits the reaction [VEGFC protein results in increased phosphorylation of FLT4 protein] (PMID 11683876)
- MAE 87 affects the reaction [VEGFC protein results in increased phosphorylation of KDR protein] (PMID 11683876)
